MNXR133735: reaction in the MetaNetX namespace

Reaction: NADH (MNXM10) + malonyl-CoA (MNXM1106093) + CO2 (MNXM13) = oxaloacetate (MNXM46) + CoA (MNXM727276) + NAD(+) (MNXM8)
Mass and charge balanced.
Compounds:
- NADH (MNXM10; chebi:57945), C21H27N7O14P2, charge -2, SMILES NC(=O)C1=CN([C@@H]2O[C@H](COP(=O)([O-])OP(=O)([O-])OC[C@H]3O[C@@H](N4C=NC5=C4N=CN=C5N)[C@H](O)[C@@H]3O)[C@@H](O)[C@H]2O)C=CC1
- malonyl-CoA (MNXM1106093; chebi:57384), C24H33N7O19P3S, charge -5, SMILES CC(C)(COP(=O)([O-])OP(=O)([O-])OC[C@H]1O[C@@H](N2C=NC3=C2N=CN=C3N)[C@H](O)[C@@H]1OP(=O)([O-])[O-])[C@@H](O)C(=O)NCCC(=O)NCCSC(=O)CC(=O)[O-]
- CO2 (MNXM13; chebi:16526), CO2, charge 0, SMILES O=C=O
- oxaloacetate (MNXM46; chebi:16452), C4H2O5, charge -2, SMILES O=C([O-])CC(=O)C(=O)[O-]
- CoA (MNXM727276; chebi:57287), C21H32N7O16P3S, charge -4, SMILES CC(C)(COP(=O)([O-])OP(=O)([O-])OC[C@H]1O[C@@H](N2C=NC3=C2N=CN=C3N)[C@H](O)[C@@H]1OP(=O)([O-])[O-])[C@@H](O)C(=O)NCCC(=O)NCCS
- NAD(+) (MNXM8; chebi:57540), C21H26N7O14P2, charge -1, SMILES NC(=O)C1=CC=C[N+]([C@@H]2O[C@H](COP(=O)([O-])OP(=O)([O-])OC[C@H]3O[C@@H](N4C=NC5=C4N=CN=C5N)[C@H](O)[C@@H]3O)[C@@H](O)[C@H]2O)=C1
EC numbers: 1.2.4.2 (oxoglutarate dehydrogenase (succinyl-transferring)); 1.8.1.4 (dihydrolipoyl dehydrogenase); 2.3.1.61 (dihydrolipoyllysine-residue succinyltransferase)

The same reaction in each source database:
- SABIO-RK 8164: NAD+ + Coenzyme A + Oxaloacetate = NADH + H+ + CO2 + Malonyl-CoA
